Drug: Sonepiprazole mesylate (USAN)
KEGG drug D05891

Properties
  Formula: C21H27N3O3S. CH4SO3
  Exact mass: 497.1654
  Mol weight: 497.63

Efficacy
  Antipsychotic, Dopamine D4 receptor antagonist

Targets
  DRD4

Pathways of the targets
  Neuroactive ligand-receptor interaction (hsa04080)
  Dopaminergic synapse (hsa04728)

Class
  Neuropsychiatric agent
  DG01478  Dopamine antagonist
  DG01476  Dopamine D4-receptor antagonist

Classification
  Drug groups > Neuropsychiatric agent > DG01478  Dopamine antagonist > DG01476  Dopamine D4-receptor antagonist
  Target-based classification of drugs > G Protein-coupled receptors > Rhodopsin family > Dopamine > DRD4

Cross-references
  CAS: 170858-34-1
  PubChem: 47207552
  LigandBox: D05891
